Fabp1 mouse PMID:30910689
Organism: Mus musculus
Type: Gene Ontology causal activity model
Gene products: Fabp1

Activities in causal order:
1. activity of Fabp1 [mutant phenotype: PMID 30910689]
   is causally upstream of or within multicellular organism growth [mutant phenotype: PMID 30910689]
2. activity of Fabp1 [mutant phenotype: PMID 30910689]
   is causally upstream of or within step 3 (obsolete ketone body metabolic process) [mutant phenotype: PMID 30910689]
3. obsolete ketone body metabolic process
   input: 3-hydroxybutyric acid [PMID 30910689]
   occurs in: serum [PMID 30910689]
4. activity of Fabp1 [mutant phenotype: PMID 30910689]
   is causally upstream of or within fatty acid oxidation [mutant phenotype: PMID 30910689]
5. activity of Fabp1 [mutant phenotype: PMID 30910689]
   is causally upstream of or within step 6 (lipoprotein metabolic process) [mutant phenotype: PMID 30910689]
6. lipoprotein metabolic process
   occurs in: serum [PMID 30910689]
7. activity of Fabp1 [mutant phenotype: PMID 30910689]
   is causally upstream of or within triglyceride metabolic process [mutant phenotype: PMID 30910689]
8. activity of Fabp1 [mutant phenotype: PMID 30910689]
   is causally upstream of or within phospholipid metabolic process [mutant phenotype: PMID 30910689]
9. activity of Fabp1 [mutant phenotype: PMID 30910689]
   is causally upstream of or within cholesterol metabolic process [mutant phenotype: PMID 30910689]
10. activity of Fabp1 [mutant phenotype: PMID 30910689]
   is causally upstream of or within liver development [mutant phenotype: PMID 30910689]
11. activity of Fabp1 [mutant phenotype: PMID 30910689]
   is causally upstream of or within step 12 (protein metabolic process) [mutant phenotype: PMID 30910689]
12. protein metabolic process
   occurs in: serum [PMID 30910689]
13. activity of Fabp1 [mutant phenotype: PMID 30910689]
   is causally upstream of or within gene expression [mutant phenotype: PMID 30910689]
14. activity of Fabp1 [mutant phenotype: PMID 30910689]
   is causally upstream of or within fatty acid biosynthetic process [mutant phenotype: PMID 30910689]
15. activity of Fabp1 [mutant phenotype: PMID 30910689]
   is causally upstream of or within unsaturated fatty acid biosynthetic process [mutant phenotype: PMID 30910689]
16. activity of Fabp1 [mutant phenotype: PMID 30910689]
   is causally upstream of or within fatty acid transport [mutant phenotype: PMID 30910689]
17. activity of Fabp1 [mutant phenotype: PMID 30910689]
   is causally upstream of or within D-glucose transmembrane transport [mutant phenotype: PMID 30910689]
18. activity of Fabp1 [mutant phenotype: PMID 30910689]
   is causally upstream of or within glucose metabolic process [mutant phenotype: PMID 30910689]
19. activity of Fabp1 [mutant phenotype: PMID 30910689]
   is causally upstream of or within step 20 (fatty acid oxidation) [mutant phenotype: PMID 30910689]
20. fatty acid oxidation
   occurs in: mitochondrion [PMID 30910689]
21. activity of Fabp1 [mutant phenotype: PMID 30910689]
   is causally upstream of or within step 22 (fatty acid oxidation) [mutant phenotype: PMID 30910689]
22. fatty acid oxidation
   occurs in: endoplasmic reticulum [PMID 30910689]
23. activity of Fabp1 [mutant phenotype: PMID 30910689]
   is causally upstream of or within step 24 (fatty acid oxidation) [mutant phenotype: PMID 30910689]
24. fatty acid oxidation
   occurs in: peroxisome [PMID 30910689]
25. activity of Fabp1 [mutant phenotype: PMID 30910689]
   is causally upstream of or within lipoprotein transport [mutant phenotype: PMID 30910689]